Regulon: CsoR regulon
Organism: Beutenbergia cavernae DSM 12333
Source: RegPrecise 3
Regulator type: Transcription factor
Regulation mode: repressor
Size: 5 genes in 3 operons
Method: comparative genomics reconstruction; positions are relative to the first gene's start codon
Biological process: Copper resistance
Effector: Copper ion, (Cu+)
Regulator family: CsoR
Regulator locus tag: Bcav_4021
Regulog: CsoR - Micrococcineae

Regulated operons:
- Bcav_4019-copA. Site: GTACCCCGAGGGGGTAT at -247 (score 6). Genes: Bcav_4019: Hypothetical protein; copA (Bcav_4018): Copper-translocating P-type ATPase (EC 3.6.3.4).
- copB. Site: ATACCCCTAGGGGGTAT at -75 (score 6.5). Genes: copB (Bcav_1043): Copper-translocating P-type ATPase (EC 3.6.3.4).
- csoR-copP. Sites: ATACCCCCTCGGGGTAC at -147 (score 6); ATACCCCTCGGGGGTAT at -113 (score 6.4); ATACCCCTGTGGGGTAT at -44 (score 6.1). Genes: csoR (Bcav_4021): Copper resistance transcriptional regulator CsoR, CsoR family; copP (Bcav_4022): Heavy metal transport/detoxification protein.
